Automatic matches of the figure's words to Homo sapiens gene names (unchecked): NRF1, YY1, TFAM, UQCRH, C2, C3

Caption: Supposed mechanism of PGC1-α/NRF1-NRF2 pathway anti-oxidative stress cellular defense in chronic kidney disease patients in peritoneal dialysis treatment. Oxidative stress alters the interaction of Kelch-like ECH-associated protein 1 (Keap1) and Nuclear factor erythroid-derived 2-like 2 (Nrf2), thereby liberating Nrf2 activity from repression by Keap1. NRF2 migrates into the nucleus where it activates the transcription of Superoxide dismutase 2, mitochondrial (SOD2). At the same time, oxidative stress causes the down-regulation of Peroxisome proliferator-activated receptor gamma coactivator 1 alpha (PGC1-α) and Nuclear respiratory factor-1 (NRF-1) with the consequent down-regulation of PGC-1α downstream target genes (TFAM, COX6C, COX7C, UQCRH and MCAD). The reduced TFAM expression causes a decrease in mitochondrial transcription and replication. The downregulation of all these factors suggests the decrease in mitochondrial OXPHOS activity to reduce ROS accumulation and creating an antioxidant feedback. Image taken from Zaza, G., et al., Downregulation of Nuclear-Encoded Genes of Oxidative Metabolism in Dialyzed Chronic Kidney Disease Patients. PLOS ONE, 2013. 8(10): p. e77847.
Paper: Mini Review: Biomaterials in Repair and Regeneration of Nerve in a Volumetric Muscle Loss. Neelam Ahuja, et al. Neurosci Lett. ;762:136145-136145. PMC8529875, F5
Pathway figure: Mini Review: Biomaterials in Repair and Regeneration of Nerve in a Volumetric Muscle Loss
